Gene set: DINNENY_48HRS_FE-DEPRIVATION_DN
Species: Arabidopsis thaliana
Database: PlantGSEA
Description: Significant down-regulation in 48hrs in response to iron-deprivation (Table S2 PubmedID:18436742)

Little is known about the way developmental cues affect how cells interpret their environment. We characterized the transcriptional response to high salinity of different cell layers and developmental stages of the Arabidopsis root and found that transcriptional responses are highly constrained by developmental parameters. These transcriptional changes lead to the differential regulation of specific biological functions in subsets of cell layers, several of which correspond to observable physiological changes. We showed that known stress pathways primarily control semiubiquitous responses and used mutants that disrupt epidermal patterning to reveal cell-layer¨Cspecific and inter¨Ccell-layer effects. By performing a similar analysis using iron deprivation, we identified common cell-type¨Cspecific stress responses and revealed the crucial role the environment plays in defining the transcriptional outcome of cell-fate decisions
Authors: Liming Lai and Xijin Ge
Collection: Literature

Genes (154):
ABCI8 ADF11 ADF8 AGP13 AGP14 AGP3 AGP30 AIR1 ANNAT4 AT1G12080 AT1G14960 AT1G19900 AT1G30870 AT1G34510 AT1G62510 AT1G71500 AT1G74470 AT2G24580 AT2G30930 AT2G34810 AT2G36885 AT2G37130 AT2G39040 AT2G41810 AT2G43535
AT2G43890 AT3G16350 AT3G18170 AT3G18450 AT3G20510 AT3G22570 AT3G25190 AT3G43960 AT3G45700 AT3G45710 AT3G46700 AT3G49960 AT3G50350 AT3G57020 AT3G59340 AT3G59370 AT4G08410 AT4G11190 AT4G11210 AT4G21870 AT4G22212 AT4G22460 AT4G22610 AT4G25250 AT4G25830
AT4G26010 AT4G26220 AT4G30170 AT4G30320 AT4G31320 AT4G33730 AT5G05600 AT5G15180 AT5G23840 AT5G26010 AT5G40510 AT5G47740 AT5G47950 AT5G47980 AT5G54040 AT5G64100 ATBETAFRUCT4 ATCSLB05 BGAL4 BT5 CAT2 CCP3 CER4 CIPK13 COW1
CYP705A5 CYP708A2 CYP718 CYP71B2 CYP82F1 DELTA-TIP ERD10 EXPA17 EXPA18 EXPA7 EXPB1 EXT12 EXT13 FER1 FLA13 FLA6 FLA9 G3Pp2 GAMMA-TIP GLIP2 GSTU26 GT72B1 GUN5 HEMA1 IRT3
JAZ4 LAC7 LHCA3 LRX1 MAPKKK14 MC6 MES1 MLP28 MLP34 MLP43 MRH6 MSRB9 NRT2:1 OCT3 OCT6 PHT1;3 PHT2;1 PIP1;4 PIP1A PIP2;4 PRP1 PRP3 PSAF PSAK PSBR
RAB7A RABA1e RABA2D RAP2.6 RD26 RHS12 RHS13 RHS18 RHS19 RHS8 SAPX SP1L4 SQP2 ST4B STR18 SWEET11 TDT THAS1 TIP2;2 TIP2;3 TUB1 UGT71C1 UPI XTH12 XTH14
XTH17 XTH26 ZIP3 ZIP5
